Organism: Pseudomonas aeruginosa UCBPP-PA14
EC: 1.2.1.8
Copies in the complex: 2

Function
Involved in the biosynthesis of the osmoprotectant glycine betaine. Catalyzes the reversible oxidation of betaine aldehyde to the corresponding acid.

Reactions catalysed
L-Proline + Ubiquinone-1 => Hydrogen Ion + Ubiquinol-1 + 1-Pyrroline-5-carboxylic acid
L-Glutamic γ-semialdehyde + NAD + Water => 2 Hydrogen Ion + NADH + L-Glutamic acid

Enzyme or complex: proline dehydrogenase (NAD/NADP-dependent betaine aldehyde dehydrogenase, betB, UniProt Q02DY9)